Relations of Homo sapiens VEGFA in Comparative Toxicogenomics Database, through Pathway Commons (part 2 of 2)
This database curates links between chemicals and genes. Its gene-to-gene pairs are inferred by rule, often only because both genes are linked to the same chemical, so the cited papers may not show a direct effect.

VEGFA is affected by 9,10-phenanthroquinone [PMID 34391839]; 9-aminoacridine [PMID 19502547]; 9-cis-retinoic acid [PMID 16386082]; AACOCF3 [PMID 19162293]; AICA ribonucleotide [PMID 30724446]; AM-251 [PMID 26467187]; ATP [PMID 23624237]; Aluminum [PMID 17709913, 24486960, 32437896]; Amino Acids [PMID 21036805]; Anetholtrithion [PMID 9698089]; Arsenic [PMID 22434702, 23353816, 25559853]; Arsenic Trioxide [PMID 12482858, 15723287, 15888669, 15949266, 16214333, 16928304 and 49 more]; Auriculasin [PMID 30236598]; BAY11-7085 [PMID 16606632]; Bardoxolone methyl [PMID 26918785, 35724838]; Benzethonium [PMID 20116850]; Benzo[k]fluoranthene [PMID 19502547]; Benzoyl peroxide [PMID 9142553, 11809596]; Bergenin [PMID 34499403]; Bisphenol A diglycidyl ether [PMID 20032081, 21769449]; Butylbenzyl phthalate [PMID 18252963, 25016925, 30851587]; C60 fullerene [PMID 22108244]; CGS-21680 [PMID 20067761]; Calcimycin [PMID 9743532, 12147617, 12788823]; Chitosamine [PMID 19254699].
VEGFA is affected by Copper [PMID 17339407, 20971185, 25167922, 30911355]; Crystal violet lactone [PMID 19502547]; Cyclopamine [PMID 27481074]; D-penicillamine [PMID 24368744]; DDE [PMID 25386960]; DDT [PMID 20865247, 31521043, 33728745]; Delta(9)-tetrahydrocannabinol [PMID 15313899, 21542829, 31054322, 31680560, 32752303, 35588954]; Dihydrotanshinone I [PMID 26282490]; Docetaxel [PMID 14749476, 30041514]; DuP 697 [PMID 15705899]; Enterolactone [PMID 17289903, 19167446]; GW 1929 [PMID 20032081]; GW 9662 [PMID 15705899, 20032081]; Gamabufogenin [PMID 31610157]; Genipin [PMID 29630948]; Glucosamine [PMID 19254699]; Glucose [PMID 12147617, 18569938, 19609456, 19759273, 20578705, 21617913 and 12 more]; Glyphosate [PMID 31295307]; Goe 6976 [PMID 18210215]; HET0016 [PMID 22841774]; Honokiol [PMID 27259399, 36470525]; ICI 118551 [PMID 20424515]; JWH-133 [PMID 26467187]; Kirenol [PMID 33331091]; L-arginine [PMID 32135237].
VEGFA is affected by L-ascorbic acid [PMID 18096215, 18655177, 20077558, 22008531, 27381660, 29572072 and 2 more]; LY-2157299 [PMID 35122773, 35366062]; LY294002 [PMID 15040022, 15050414, 15308628, 15631803, 15930297, 16638750 and 16 more]; Lactic Acid [PMID 30851411]; Lithium [PMID 19949822]; Magnolol [PMID 31714653]; Manganese [PMID 17175027, 17467022]; Methylbenzethonium chloride [PMID 20116850]; Monobutylphthalate [PMID 30965081]; N(alpha)-methyl-L-tryptophan [PMID 31054353]; N(omega)-methyl-L-arginine [PMID 32526215]; N,N,N',N'-tetrakis(2-pyridylmethyl)ethylenediamine [PMID 18615482, 20957409]; N-acetyl-L-cysteine [PMID 11214823, 11641398, 11886167, 13679210, 15788408, 16309584 and 24 more]; N-acetylserotonin [PMID 19961921]; N-benzyloxycarbonyl-L-leucyl-L-leucyl-L-leucinal [PMID 24613819, 28651835]; N-formyl-L-methionyl-L-leucyl-L-phenylalanine [PMID 17377739, 17459229, 17520823]; N-methyl-4-phenylpyridinium [PMID 24810058, 26768367, 28801915]; NORCANTHARIDIN [PMID 16681930]; NS-398 [PMID 11158990, 11595463, 18596194]; Nicotine [PMID 14569062, 16499655, 17630920, 20426880, 20457658, 22198237 and 6 more]; Nonidet P-40 [PMID 26552463]; Nonylphenol [PMID 23672405]; PD173074 [PMID 26800359]; PP2 [PMID 18388244, 18790786, 19403854]; PhIP [PMID 32113805].
VEGFA is affected by Phytolaccoside E [PMID 36460195]; Proscillaridin [PMID 20116850]; Pyridostigmine bromide [PMID 31175926]; Quinomycin A [PMID 19263519]; Resveratrol [PMID 12679191, 12797471, 14573751, 15297429, 15930895, 16169743 and 57 more]; Rhein [PMID 21457705]; Riluzole [PMID 16303979]; Rosiglitazone [PMID 20032081, 20847119]; Rosmarinic Acid [PMID 31610155]; S-(1,2-dichlorovinyl)-L-cysteine [PMID 33725128]; S-butyl-DL-homocysteine (S,R)-sulfoximine [PMID 11641398]; SB 203580 [PMID 12482858, 13679210, 17082639, 18252963, 18596194, 18599600 and 4 more]; SB-202190 [PMID 12482858]; SU5614 [PMID 14704231]; Selegiline [PMID 28108387]; Selenium [PMID 3456598, 17512462, 19652462]; Silver [PMID 23804405, 26014281, 26551752, 27113704, 28959546]; Tea [PMID 18382860]; Temsirolimus [PMID 20828385]; Terpestacin [PMID 20554536]; Tetrachlorobisphenol A [PMID 36190352]; Thymol [PMID 35521929]; Tomentosin [PMID 32227673]; Trolox [PMID 16757516, 17992120, 31125207]; U0126 [PMID 18599600, 18790786, 19403854, 20452389, 21167264, 21984483 and 4 more].
VEGFA is affected by VX-745 [PMID 12393542]; Verbenalin [PMID 23702325]; Vitamin E [PMID 11834209, 17709913, 18655177, 20015448, 20077558, 23348005]; ZM 323881 [PMID 16499871]; Zinc deficiency [PMID 9330853, 10381190, 10938463, 16606632, 16979875, 17726312 and 1 more]; acetaldehyde [PMID 11344824]; acetamiprid [PMID 31935421, 37350525]; acetone [PMID 16169704, 20127315]; acrolein [PMID 22928487, 30608172, 32699268]; acrylamide [PMID 25858877, 28056603, 28159594, 31081568, 34896238, 34906654 and 1 more]; actinomycin D [PMID 11641398, 16386082, 18790786]; adenosine [PMID 20067761, 34070360]; afimoxifene [PMID 19148513, 19828145]; albendazole [PMID 20116850]; alclometasone dipropionate [PMID 20116850]; alexidine [PMID 20116850]; all-trans-retinoic acid [PMID 16096774, 16116481, 16322068, 16385345, 16386082, 16849523 and 5 more]; allantoin [PMID 32382552]; alliin [PMID 16351512]; alpha-hexylcinnamaldehyde [PMID 25617811]; alpha-naphthoflavone [PMID 19182260, 20600218, 26358519, 32526215]; alpha-pinene [PMID 32699268]; alpinumisoflavone [PMID 19091749]; aluminium oxide [PMID 19464052]; alvocidib [PMID 21239698].
VEGFA is affected by amikacin [PMID 18781908, 23416261]; amiloride [PMID 16884771]; amiodarone [PMID 19774075, 34434487]; amitrole [PMID 7562957, 8947833, 9635878, 10353256, 10468195, 10961904 and 18 more]; amphetamine [PMID 19799584]; amphotericin B [PMID 16189267]; andrographolide [PMID 21134392, 24814888, 28651835, 35724838]; anthra[1,9-cd]pyrazol-6(2H)-one [PMID 18596194, 19176594, 23968725, 28651835]; anthracen-2-amine [PMID 19502547]; antimycin A [PMID 20116850, 33512557, 35430258]; apigenin [PMID 15947208, 19958256, 20153296, 35513012]; arachidonic acid [PMID 12821125, 18388244]; arachidonyl-2'-chloroethylamide [PMID 26467187]; aripiprazole [PMID 31476115]; aristolochic acid A [PMID 21554934, 33212167]; arsenic trichloride [PMID 22696236]; arsenite(3-) [PMID 14971644, 22040890, 22447124, 29596344, 31646340, 31935557 and 2 more]; asbestos [PMID 22398240]; aspartame [PMID 20837131]; atorvastatin [PMID 17479860]; atrazine [PMID 20036412, 20136348, 21333729, 22153302, 22378314, 24863870 and 1 more]; avobenzone [PMID 25617811]; axitinib [PMID 27044328]; azaspiracid [PMID 28939011]; azoxystrobin [PMID 33512557].
VEGFA is affected by baicalein [PMID 16638750, 36988316]; beclomethasone [PMID 20116850]; benzo[a]pyrene [PMID 15969944, 16117125, 18057710, 18338764, 18816296, 19770486 and 19 more]; benzo[b]fluoranthene [PMID 19502547]; benzoic acid [PMID 24745150]; berberine [PMID 33325633]; beta-carboline [PMID 35985368]; betamethasone [PMID 20116850]; bifenthrin [PMID 19833193, 29775722, 30102949, 32061760, 32408700, 34979316]; bis(2-chloroethyl) sulfide [PMID 7894531, 15147793, 26082309]; bis(2-ethylhexyl) phthalate [PMID 2399535, 18252963, 25016925, 30851587, 31112013, 31486570 and 1 more]; bisdemethoxycurcumin [PMID 35752269]; bisphenol A [PMID 11393178, 12767684, 17681682, 18246544, 18252963, 19696011 and 49 more]; bisphenol F [PMID 28259788, 29705641, 29940534]; boric acid [PMID 31823256]; borrelidin [PMID 22822423]; bortezomib [PMID 14749476, 18559525, 19372569]; brefeldin A [PMID 12147617]; bucladesine [PMID 18591213]; budesonide [PMID 20116850]; bufalin [PMID 23949904]; buprenorphine [PMID 32113805]; butan-1-ol [PMID 14704231]; butanal [PMID 26079696]; butein [PMID 20696233].
VEGFA is affected by cadmium atom [PMID 10866824, 11750084, 14535831, 15792630, 15907763, 16095692 and 33 more]; cadmium dichloride [PMID 11090055, 12204541, 14980978, 15454312, 16158394, 16865233 and 44 more]; caesium chloride [PMID 22928487]; calcitriol [PMID 16002434, 18379402, 19918113]; calcium silicate [PMID 21762757]; camptothecin [PMID 20116850]; candesartan [PMID 16202860, 16675585]; canertinib [PMID 15956251]; cannabidiol [PMID 21542829, 30742662, 32752303, 34774840, 36519830]; cannabinoid [PMID 31250491]; capsaicin [PMID 12242509, 14744780, 17505005, 21310942]; carbamazepine [PMID 24752500, 25979313]; carnosic acid [PMID 28159594]; carnosine [PMID 32745495]; carteolol [PMID 37120125]; carvacrol [PMID 35521929]; carvone [PMID 37059214]; celastrol [PMID 28984147]; celecoxib [PMID 15126378, 17224647, 18438340, 19024521, 21567098]; cephaeline [PMID 20116850]; ceric oxide [PMID 23416263]; cetrorelix [PMID 21062912]; chalcones [PMID 32856275]; chelator [PMID 30911355]; chetomin [PMID 19744167, 21554934].
VEGFA is affected by chitin [PMID 30041514]; chloric acid [PMID 21569832]; chlorite [PMID 27478981]; chloroacetaldehyde [PMID 25596134]; chloromethylisothiazolinone [PMID 25617811]; chlorpromazine [PMID 15924885]; chlorpyrifos [PMID 23850137, 26257840, 31400774, 32526215, 33166511, 33908150]; chlortetracycline [PMID 30768968]; cholesterol [PMID 35385781]; chondroitin sulfate; chromium atom [PMID 19289165, 19459437, 20580087]; chromium(6+) [PMID 19403854, 25448439]; chrysene [PMID 21571051]; chrysin [PMID 30578657]; cidofovir anhydrous [PMID 25596134]; ciglitazone [PMID 16197558, 18599600, 21681689]; cinnamyl alcohol [PMID 25617811]; cisplatin [PMID 11090055, 15930895, 16158393, 17498666, 18956176, 20158913 and 38 more]; citral [PMID 25617811]; citric acid [PMID 24745150]; clodronic acid [PMID 25596134]; clofibrate [PMID 19528198]; clotrimazole [PMID 25863232]; cobalt atom [PMID 10751333, 10788502, 17467022, 17967803, 21777937, 21968949 and 2 more]; cobalt dichloride [PMID 8537383, 10613739, 10971326, 11090055, 11886167, 12147617 and 74 more].
VEGFA is affected by cobalt(2+) sulfate [PMID 19502547]; copper(II) chloride [PMID 15741220, 32745495]; copper(II) oxide [PMID 19699289, 22077320, 26493272]; copper(II) sulfate [PMID 19549813, 22619252]; cordycepin [PMID 33014856, 34070360, 36731150]; cortisol [PMID 9390328, 17549480, 20116850]; coumarin [PMID 32578917]; coumarin 460 [PMID 19502547]; coumestrol [PMID 19167446]; cremastranone [PMID 24752613]; crocidolite asbestos [PMID 18385176, 21762757, 25757056]; crocin-1 [PMID 32886819]; cucurbitacin I [PMID 25559853]; curcumin [PMID 16219905, 16243823, 16368150, 16880289, 17440100, 17960570 and 18 more]; cyanidin [PMID 16921400, 26800359]; cycloheximide [PMID 8537383, 10788502, 11641398]; cyclophosphamide [PMID 24356939]; cyclosporin A [PMID 16682453, 20106945, 25596134, 26276312, 27989131, 32135237 and 1 more]; cyfluthrin [PMID 19961921, 23595963, 35126122]; cyhalothrin [PMID 36529352]; cylindrospermopsin [PMID 25863213]; cypermethrin [PMID 15365239, 18214882, 21142847, 23900960, 25926273, 28584332 and 3 more]; dacarbazine [PMID 12939465, 15026559, 15123733]; daunorubicin [PMID 20116850]; deguelin [PMID 17764071, 18575727, 22623043, 22745725, 25322282, 33512557].
VEGFA is affected by delphinidin [PMID 16921400, 33955636]; demethoxycurcumin [PMID 17960570, 35752269]; dequalinium [PMID 20116850]; dermatan sulfate; desferrioxamine B [PMID 10613739, 12213806, 15075239, 19695866, 21558026, 21729202 and 3 more]; dexamethasone [PMID 15690317, 20801891, 21420233, 22733784, 23210436, 25047013 and 2 more]; diallyl trisulfide [PMID 23430952, 23754639, 28574600]; dibenz[a,h]anthracene [PMID 19502547]; dibenziodolium [PMID 15308628, 21687637, 23144690, 33577942]; dibutyl phthalate [PMID 25016925, 28104404]; diclofenac [PMID 24752500]; dieckol [PMID 33051972]; dieldrin [PMID 18252963]; diethyl maleate [PMID 33545341]; digitoxigenin [PMID 20116850]; digoxigenin [PMID 20116850]; digoxin [PMID 19647009, 20116850]; dimethoate [PMID 11834209, 16039166, 20077558, 22034174]; dimethylarsinous acid [PMID 23353816]; dinophysistoxin 1 [PMID 28939011]; dioscin [PMID 25111127]; diosgenin [PMID 16331273]; dioxygen [PMID 8537383, 10613739, 10751333, 10814519, 10854229, 10866824 and 84 more]; dipyridamole [PMID 20067761]; disodium selenite [PMID 16757516, 18175754, 24383545].
VEGFA is affected by divanadium pentaoxide [PMID 17459161]; docosahexaenoic acid [PMID 19528198, 29751151]; dodecahydro-closo-dodecaborate(2-) [PMID 24270971]; dorsomorphin [PMID 27188386]; doxazosin [PMID 12576871, 16007219]; doxorubicin [PMID 10755708, 11014987, 14687418, 15369732, 16889571, 16900372 and 37 more]; ebselen [PMID 19374849]; edaravone [PMID 17889387, 32135237]; embelin [PMID 24694877]; emetine [PMID 20116850]; emodin [PMID 22271272, 23848338]; enalapril [PMID 16202860, 17299153]; endosulfan [PMID 12711413, 15337585, 23666323, 29391264, 30090376, 30502743 and 2 more]; entinostat [PMID 20421217]; eriodictyol [PMID 20438634]; erythromycin A [PMID 11809596]; ethanol [PMID 11344824, 11747978, 15381826, 17258234, 18182400, 19063909 and 21 more]; ethylenediaminetetraacetic acid [PMID 22534113]; ethylisopropylamiloride [PMID 16884771]; etoposide [PMID 25451571, 29069929]; fenbendazole [PMID 20116850]; fenofibrate [PMID 25596134]; fenpyroximate [PMID 33512557, 35580743, 36933581]; ferric oxide [PMID 19699289, 26991130]; fisetin [PMID 20153296].
VEGFA is affected by flavanones [PMID 25446852]; fludrocortisone [PMID 20116850]; fluorene [PMID 32856796]; fluoride salt [PMID 19652462, 29800585, 33641618, 34227456]; fluorometholone [PMID 35264022]; folic acid [PMID 16361273, 23378141, 25841994, 26974319]; formaldehyde [PMID 15820619, 16716041, 16937016, 25617811, 27664576, 31823256]; formic acid [PMID 12213806]; fulvestrant [PMID 18252963, 31601247, 31646340, 32526215]; furans [PMID 28911973]; gadodiamide [PMID 19404939, 20938346]; gadolinium trichloride [PMID 19404939]; galangin [PMID 20153296]; galaxolide [PMID 34687775]; gallic acid [PMID 21420233, 26530725]; gamma-aminobutyric acid [PMID 28456544]; garcinol [PMID 27481098]; gefitinib [PMID 15660382, 35317323]; gemcitabine [PMID 17039268]; genistein [PMID 18252963, 19005980, 21048042, 21078540, 22228119]; geraniol [PMID 24231732, 32119866]; ginsenoside [PMID 30965081]; glutathione [PMID 11641398]; glutathione disulfide [PMID 19374849]; guggulsterone [PMID 15322087].
VEGFA is affected by harman [PMID 35985368]; heparan sulfate [PMID 20067761]; heparin [PMID 12218949]; herbimycin [PMID 11158990]; hesperetin [PMID 22142698]; hexachlorobenzene [PMID 26358519, 26365763, 32526215, 37169060]; hexachlorocyclohexane [PMID 1708174, 12364975, 16046044, 16127354, 16257038, 17884035 and 1 more]; hyaluronic acid [PMID 20067761]; hydrogen peroxide [PMID 12065085, 12374620, 12775721, 15101064, 15336504, 17659841 and 25 more]; hydroquinone [PMID 23559866, 29124153]; hypochlorous acid [PMID 36924976]; ibuprofen [PMID 12912967, 25596134]; icariside II [PMID 19289254]; idelalisib [PMID 34978009]; ifosfamide [PMID 25596134]; imatinib methanesulfonate [PMID 16740780, 25863232]; imidurea [PMID 25617811]; indometacin [PMID 11158990, 11595463, 15637740, 18431645]; inulin [PMID 23225440]; ionomycin [PMID 20554536]; iron chelator [PMID 15075239]; iron dextran [PMID 12065085, 32135237]; iron trichloride [PMID 30389395]; iron(III) nitrilotriacetate [PMID 18385176]; isoniazide [PMID 20433247, 33121995, 33771660].
VEGFA is affected by isoprenaline [PMID 10788502, 24286936]; isotretinoin [PMID 16386082]; isovitexin 8-C-beta-glucoside [PMID 32382552]; juglone [PMID 29992683]; kaempferide [PMID 21865046]; kaempferol [PMID 20438634, 37115092]; ketoconazole [PMID 21566342]; lanatoside C [PMID 20116850]; lapatinib [PMID 32890875]; lead(0) [PMID 28903495, 30738203, 31610155, 34560124, 35307918, 35752206]; leflunomide [PMID 28988120]; levonorgestrel [PMID 17010073]; lificiguat [PMID 11286986, 19640849, 22087807, 23108914, 24270971, 28574600]; linsidomine [PMID 23174672]; lipid [PMID 26087400]; lipopolysaccharide [PMID 11344824, 12057914, 16385345, 19699728, 19744167, 20067761 and 16 more]; lithium chloride [PMID 20696143]; loliolide [PMID 31601058]; losartan [PMID 17299153, 17481528, 22188725]; lupeol [PMID 27235710]; luteolin [PMID 18503759, 19005980, 19958256, 20153296, 25448439, 26800359]; luteolin 7-O-beta-D-glucoside [PMID 31157476]; lycorine [PMID 23376478]; lysophosphatidic acid; malathion [PMID 11834209, 18655177, 19429256, 20194575, 21628957, 23666323 and 6 more].
VEGFA is affected by mancozeb [PMID 23024109, 27235710, 29283200, 30037311, 35617905, 36007320]; manganese(II) chloride [PMID 17175027, 19263519, 28801915]; mangiferin [PMID 15161907, 21420233]; masoprocol [PMID 17520823]; mebendazole [PMID 20116850]; meclocycline [PMID 20116850]; medroxyprogesterone [PMID 16584521]; medroxyprogesterone acetate [PMID 17010073]; melatonin [PMID 19961921, 33962019]; melittin [PMID 18076793, 23110475]; melphalan [PMID 19162187]; mercury dibromide [PMID 27188386]; mercury dichloride [PMID 11090055, 19502547]; metformin [PMID 23653852, 29185360]; methionine sulfoximine [PMID 20116850]; methotrexate [PMID 20158913, 21819747]; methylarsonous acid [PMID 23353816]; methylisothiazolinone [PMID 25617811, 31629900]; methylmercury chloride [PMID 23179753, 26272509, 27188386, 28001369, 28526320, 34089799]; methylmercury compound [PMID 24213003]; metoprolol [PMID 20424515]; mevalonic acid [PMID 16424782, 18356691]; mibolerone [PMID 25846647]; microcystin-LR [PMID 19720136, 24594009, 30940545, 35905885]; mifepristone [PMID 15845615, 15860260, 16638347, 22736252, 32619553].
VEGFA is affected by minocycline [PMID 20116850]; molybdenum trioxide [PMID 30389395]; mono(2-ethylhexyl) phthalate [PMID 36695872]; motexafin gadolinium [PMID 16357179]; myricetin [PMID 15904944, 19958256, 20153296, 26800359]; myricitrin [PMID 23639522]; naphthoquinone [PMID 23811387]; nevirapine [PMID 19152342]; nickel atom [PMID 9390328, 10751333, 19403854, 25583101, 30724446]; nickel dichloride [PMID 8537383, 16563610, 21455298, 25617811, 30389395]; nickel sulfate [PMID 18832182]; niclosamide [PMID 29251334]; nifedipine [PMID 18388244, 18938131, 19162293]; nimesulide [PMID 15705899, 17380299, 17431384]; nitroprusside [PMID 11286986, 15465035]; nocodazole [PMID 20116850]; norethisterone [PMID 17010073]; nornicotine [PMID 26536586]; ochratoxin A [PMID 21554934, 25532488, 27923682, 30876885]; octreotide [PMID 19624890]; okadaic acid [PMID 19000923, 28939011, 35577138]; oleic acid [PMID 23348005]; organoselenium compound [PMID 25167922]; ouabain [PMID 19647009]; oxalic acid [PMID 24145091].
VEGFA is affected by oxaliplatin [PMID 18790786, 21574897, 32544411]; oxilofrine [PMID 20643105]; oxytetracycline [PMID 20116850, 29248593, 37027337]; ozone [PMID 25218903, 27206323, 31476115, 32699268]; p-chloromercuribenzoic acid [PMID 27188386]; paclitaxel [PMID 20705681]; palmatine [PMID 20116850]; paracetamol [PMID 11264010, 15707775, 19799668, 19932728, 21135413, 21420995 and 13 more]; paraquat [PMID 12180188, 15177642, 15728566, 16195250, 17107770, 18198484 and 17 more]; parthenolide [PMID 16921510]; patulin [PMID 21964610, 33577942]; perfluorodecanoic acid [PMID 32916415]; perfluorononanoic acid [PMID 32588087, 32916415]; perfluorooctane-1-sulfonic acid [PMID 19468714, 20200220, 27626137, 32790152]; perfluorooctanoic acid [PMID 1293309, 8011682, 8250967, 8602878, 14757943, 19468714 and 2 more]; perfluoroundecanoic acid [PMID 32916415]; pesticide [PMID 28233943, 29893964]; phenanthrene [PMID 22341400, 32856796]; phenobarbital [PMID 19159669]; phenols [PMID 16580641]; phloretin [PMID 34896434]; phorbol 13-acetate 12-myristate [PMID 8537383, 9743532, 10788502, 11158990, 11214823, 16979875 and 4 more]; pinostrobin [PMID 37777166]; pioglitazone [PMID 20847119, 32589349]; piperazine [PMID 28874085].
VEGFA is affected by pirinixic acid [PMID 15474484, 16204253, 19571398]; piroxicam [PMID 21858171]; plerixafor [PMID 25815440]; polymyxin B2 [PMID 32905824]; polyphenol [PMID 22279137]; potassium bromate [PMID 22012894, 25213677, 27074584, 33219891, 36284482]; potassium chromate [PMID 7753043, 22079256]; potassium dichromate [PMID 1512015, 9194422, 12213806, 15621940, 16979809, 17822687 and 18 more]; potassium nitrate [PMID 15878651]; pravastatin [PMID 17479860]; prednisolone [PMID 20116850]; prednisone [PMID 19502547]; progesterone [PMID 8344219, 16888808, 17010073, 17275223, 18591213, 33728745]; progestin [PMID 15860260]; propidium [PMID 20116850]; propofol [PMID 28804952]; propranolol [PMID 20424515, 30130526]; prostaglandin E2 [PMID 12821125, 18832182]; protein synthesis inhibitor [PMID 30041514]; protoporphyrin [PMID 23624237]; pterostilbene [PMID 34474091]; puromycin [PMID 20116850, 25096716]; pyrvinium [PMID 20116850]; quartz [PMID 27381660]; quercetin [PMID 10647909, 12469199, 15782287, 16126241, 17973296, 19005980 and 23 more].
VEGFA is affected by quercetin 4'-O-beta-D-glucopyranoside [PMID 32602595]; quinolone [PMID 26082309]; quinomethionate [PMID 15387888]; raloxifene hydrochloride [PMID 16497877, 17227729, 19148513]; razoxane [PMID 18385176]; reactive oxygen species [PMID 13679210, 21687637, 24489904, 27246665]; regorafenib [PMID 30801954]; ribavirin [PMID 29112301, 34919946]; romidepsin [PMID 21295294]; rotenone [PMID 17671207, 19091749, 19542490, 22928487, 23144690, 23963993 and 18 more]; rottlerin [PMID 14704231]; roxadustat [PMID 29741670]; royal jelly [PMID 15946813, 17287592]; ruthenium atom [PMID 34896434]; ruthenium red [PMID 20539001]; rutin [PMID 19833193, 20015448]; ruxolitinib [PMID 26300391]; saponin [PMID 29274434]; scutellarin [PMID 25192544]; silibinin [PMID 20600218, 23348005, 26087400]; silicon dioxide [PMID 19073995, 22300531, 22985735, 25351596, 25895662]; silver molecular entity [PMID 30931558, 35385781, 36073799]; simvastatin [PMID 15572054, 16424782, 17277159, 17479860, 18316203, 18356691 and 3 more]; sirolimus [PMID 15050414, 15930297, 16682453, 17968710, 20554536]; sodium arsenite [PMID 8526746, 10996542, 11641398, 12482858, 12703962, 12760830 and 92 more].
VEGFA is affected by sodium chloride [PMID 23634900, 26800359]; sodium dodecyl sulfate [PMID 9390328, 25617811, 31734321]; sodium fluoride [PMID 16828073, 21986897, 27840156, 28012895, 29758312, 34089294 and 4 more]; sodium nitrite [PMID 26231821]; solanesol [PMID 37586544]; solanine [PMID 34655286]; squalene [PMID 33219891]; staurosporine [PMID 12788823, 14704231]; styrene [PMID 16169704]; sulfasalazine [PMID 19502547]; sulforaphane [PMID 35724838]; sunitinib [PMID 18669461, 31533062]; syringic acid [PMID 33548266]; tamibarotene [PMID 17170094]; tebufenpyrad [PMID 33512557]; tert-butyl hydroperoxide [PMID 12423650, 12628296, 15003993, 15207383, 15336504, 15849717 and 7 more]; testosterone [PMID 10210429, 16723184, 19693291, 33359661]; tetrachloroethene [PMID 16169704]; tetraconazole [PMID 20143881]; tetraethylenepentamine [PMID 22619252, 25100165, 26174737]; tetramethylpyrazine [PMID 28034800, 32135237]; tetrathiomolybdate(2-) [PMID 16277669, 37290678]; thalidomide [PMID 15858615, 15863203, 15939924, 15982930, 16313753, 17557286 and 6 more]; thapsigargin [PMID 12147617, 23383089, 28844859]; thifluzamide [PMID 33512557].
VEGFA is affected by thimerosal [PMID 27188386]; ticlopidine [PMID 26327247]; titanium dioxide [PMID 21671166, 22210200, 22352400, 23111874, 30738203]; tofacitinib [PMID 26300391]; toluene [PMID 16169704]; toluene 2,4-diisocyanate [PMID 18250044]; topotecan [PMID 15930297, 20935474]; tremolite asbestos [PMID 22578742]; triamcinolone [PMID 20116850]; triamcinolone acetonide [PMID 15728566, 16029572, 16249516]; triamterene [PMID 19502547]; trichlorfon [PMID 15386949, 17697763, 31887601]; triclosan [PMID 17992702, 30510588]; triflumuron [PMID 32312157]; troglitazone [PMID 11334422, 15705899, 17569031, 18599600, 20847119]; tunicamycin [PMID 12147617, 23383089, 28844859, 29453283]; tyrphostin AG 1478 [PMID 21762757]; urethane [PMID 28818685]; valdecoxib [PMID 24431307]; valproic acid [PMID 19949822, 22045034, 23179753, 25979313, 26272751, 27188386 and 2 more]; valsartan [PMID 22768174, 35235860]; vanillin [PMID 37336463]; volatile organic compound [PMID 32699268]; vorinostat [PMID 16377638, 19509267, 20421217, 20554536, 27188386]; warfarin [PMID 36162953].
VEGFA is affected by withaferin A [PMID 20438634, 25236891]; wortmannin [PMID 13679210, 15050414, 16499871, 18252963, 18790786, 22841774 and 3 more]; xylene [PMID 16169704]; zearalenone [PMID 27757495]; zerumbone [PMID 20865247, 28987329]; zinc acetate [PMID 16357179]; zinc dichloride [PMID 9330853, 11090055, 19714248, 29142172]; zinc sulfate [PMID 16606632, 24368744]; zoledronic acid [PMID 20977926].
VEGFA is in a complex with APEX1; ATF4; BRD4; CARM1; CREBBP; HIF1A; KDR [PMID 13678960]; STAT3.